References for The Fungal Septal Pore (FSP) Family (TC 1.Q.1)
============================================================

Lai, J., C.H. Koh, M. Tjota, L. Pieuchot, V. Raman, K.B. Chandrababu, D. Yang, L. Wong, and G. Jedd. (2012). Intrinsically disordered proteins aggregate at fungal cell-to-cell channels and regulate intercellular connectivity. Proc. Natl. Acad. Sci. USA 109: 15781-15786.